CblR regulon
Sulfolobus islandicus Y.N.15.51, RegPrecise 3

Biological process: Cobalamin biosynthesis
Regulog: CblR - Sulfolobales
Regulator type: Transcription factor
Size: 13 genes in 4 operons
Method: comparative genomics reconstruction; positions are relative to the first gene's start codon

Regulated operons:
- btuF-btuC-btuD. Site: TTTGGATAGTCTATCCAGA at -23 (score 6.5). Genes: btuF (YN1551_1191): Vitamin B12 ABC transporter, B12-binding component BtuF; btuC (YN1551_1192): Vitamin B12 ABC transporter, permease component BtuC; btuD (YN1551_1193): Vitamin B12 ABC transporter, ATPase component BtuD.
- cbiC-cbiH-cbiD-cbiT-cbiL-cbiF-cbiG-cbiE. Site: TGTGGATAGACAATCCAAT at -1 (score 5.7). Genes: cbiC (YN1551_0113): Cobalt-precorrin-8x methylmutase (EC 5.4.1.2); cbiH (YN1551_0112): Cobalt-precorrin-3b C17-methyltransferase; cbiD (YN1551_0111): Cobalt-precorrin-6 synthase, anaerobic; cbiT (YN1551_0110): Cobalt-precorrin-6y C15-methyltransferase [decarboxylating] (EC 2.1.1.-); cbiL (YN1551_0109): Cobalt-precorrin-2 C20-methyltransferase (EC 2.1.1.130); cbiF (YN1551_0108): Cobalt-precorrin-4 C11-methyltransferase (EC 2.1.1.133); cbiG (YN1551_0107): Cobalamin biosynthesis protein CbiG; cbiE (YN1551_0106): Cobalt-precorrin-6y C5-methyltransferase (EC 2.1.1.-).
- bluB. Site: TCTGGATAGTCTATCCATA at -22 (score 6.6). Genes: bluB (YN1551_3111): Cob(II)yrinic acid a,c-diamide reductase.
- hoxN. Site: GATGGATAGACAATCCATA at 2 (score 6.1). Genes: hoxN (YN1551_1651): HoxN/HupN/NixA family cobalt transporter.
